ExuR regulon
Lactobacillus sakei subsp. sakei 23K, RegPrecise 3

Biological process: Glucuronate utilization; Galacturonate utilization
Effector: Galacturonate; Glucuronate
Regulator family: LacI
Regulator locus tag: LSA0130
Regulog: ExuR - Lactobacillaceae
Regulator type: Transcription factor
Regulation mode: repressor
Size: 2 genes in 1 operons
Method: comparative genomics reconstruction; positions are relative to the first gene's start codon

Regulated operons:
- uxaC-exuR. Site: ATGTTAACGATAACAT at -38 (score 5.9). Genes: uxaC (LSA0129): Uronate isomerase (EC 5.3.1.12); exuR (LSA0130): Predicted hexuronate utilization transcriptional regulator ExuR, LacI family.
